Organism: Homo sapiens

Regulation collected from pathway and interaction resources:
AR (Androgen receptor) regulates transcription of [this gene product] [HTRIdb; PMID 20610535]
E2F4 (Transcription factor E2F4) regulates transcription of [this gene product] [HTRIdb; PMID 17531812]
Binding partners, no direction known: CALM1 [HPRD, Lit-BM-17, SPIKE; PMID 12051765, 16189514]; CALM2 [HPRD, Lit-BM-17, SPIKE; PMID 12051765, 16189514]; CALM3 [HINT, HPRD, Lit-BM-17, SPIKE; PMID 12051765, 27880917, 28330616, 16189514]

Intercellular roles and location: intracellular

Target: PPEF1
Identifier: O14829
Protein name: Serine/threonine-protein phosphatase with EF-hands 1